MNXR133060: reaction in the MetaNetX namespace

Reaction: L-dopa + O2 = L-dopachrome + H2O
Not balanced or not checked.
EC numbers: 1.10.3.1 (catechol oxidase); 1.14.18.1 (tyrosinase)

The same reaction in each source database:
- SABIO-RK 6926: O2 + L-Dopa = H2O + L-Dopachrome
